MNXR206111: reaction in the MetaNetX namespace

Reaction: UDP (MNXM1102128) + T antigen (core 1) (MNXM1563875) = UDP-alpha-D-galactose (MNXM1104754) + N-Acetyl-alpha-D-galactosaminyl-polypeptide (MNXM7559)
Not balanced or not checked.
Compounds:
- UDP (MNXM1102128; chebi:58223), C9H11N2O12P2, charge -3, SMILES O=C1C=CN([C@@H]2O[C@H](COP(=O)([O-])OP(=O)([O-])[O-])[C@@H](O)[C@H]2O)C(=O)N1
- T antigen (core 1) (MNXM1563875; vmhM:T_antigen), C14H24NO10*, charge 0, SMILES [*][C@H]1O[C@H](CO)[C@H](O)[C@H](O[C@@H]2O[C@H](CO)[C@H](O)[C@H](O)[C@H]2O)[C@H]1NC(C)=O
- UDP-alpha-D-galactose (MNXM1104754; chebi:66914), C15H22N2O17P2, charge -2, SMILES O=C1C=CN([C@@H]2O[C@H](COP(=O)([O-])OP(=O)([O-])O[C@H]3O[C@H](CO)[C@H](O)[C@H](O)[C@H]3O)[C@@H](O)[C@H]2O)C(=O)N1
- N-Acetyl-alpha-D-galactosaminyl-polypeptide (MNXM7559; keggC:C04387), C8H14NO6*, charge 0, SMILES [*]O[C@H]1O[C@H](CO)[C@H](O)[C@H](O)[C@H]1NC(C)=O

The same reaction in each source database:
- VMH N3Tg: UDP-D-galactose(2-) + Tn antigen => h + UDP + T antigen (core 1)
